OptFlux repository model iAK692: dGMP transport via diffusion
Organism: an organism that the file does not name
2 reactions.

reaction | equation | compartment | EC | gene rule | PMID
dGMPtex | dGMP [cytosol] <-> dGMP [extra_organism] | several | - | - | - Closed in the default model.
Boundary reactions, extra_organism, closed by default: dGMP.